Organism: Homo sapiens

Regulation collected from pathway and interaction resources:
1. Binding partners, no direction known: AGO2 [HINT, IntAct, SPIKE; PMID 17932509, 19167051]; AGO3 [IntAct, SPIKE; PMID 19167051]; ATXN1 [HPRD, SPIKE; PMID 16713569]; KPNB1 [HPRD, SPIKE; PMID 9214382, 16713569]; RANGAP1 [HPRD, SPIKE; PMID 9214382, 16713569]; SRP19 [HPRD, SPIKE; PMID 11682607, 16713569]; ZNF331 [HINT, IntAct; PMID 26496610, 33961781]

Intercellular roles and location: intracellular

Target: IPO8
Identifier: O15397
Protein name: Importin-8